Kinetic measurements of one enzymatic reaction
Homo sapiens: soluble epoxide hydrolase (EC 3.3.2.10). Source: Human liver cytosolic epoxide hydrolases (PMID 3169021).
  forward direction; tissue liver; rate law Michaelis-Menten; Km(2,2-Dimethylstyrene 7,8-oxide) 0.000229 M, Vmax 2.167e-09 mol s^-1 g^-1
  forward direction; tissue liver; rate law Michaelis-Menten; Km(2,2-Dimethylstyrene 7,8-oxide) 0.000358 M, Vmax 2.033e-09 mol s^-1 g^-1

Reaction: H2O + 2,2-Dimethylstyrene 7,8-oxide <-> 2-Methyl-1-phenyl-1,2-propanediol (SABIO-RK)